Organism: Homo sapiens

Steps:

(1) Binding
G alpha i_GTP [plasma membrane] + adenylate cyclase [integral component of plasma membrane] → adenylate cyclase:G alpha i_GTP [plasma membrane]
Where:
  G alpha i_GTP = complex of G alpha i, GTP
  G alpha i: any of GNAI1, GNAI2
  adenylate cyclase: any of ADCY5, ADCY7, ADCY1, ADCY9, ADCY6, ADCY10, ADCY8, ADCY4, ADCY2, ADCY3
  adenylate cyclase:G alpha i_GTP = complex of adenylate cyclase, G alpha i_GTP
References, PMID: 14734786

Participating genes (12): ADCY1, ADCY10, ADCY2, ADCY3, ADCY4, ADCY5, ADCY6, ADCY7, ADCY8, ADCY9, GNAI1, GNAI2

Name of the pathway: Adenylate cyclase inactivation signaling ( GPCR signaling (G alpha i) )
INOH (Pathway Commons 12) P90

References, PMID: 14734786